E3 ubiquitin ligase: RNF8 (ring finger protein 8)
Species: Homo sapiens
Database: UbiBrowser, known E3 ligase substrates
Description: E3 family: RING

Substrates (29):
- BLM (BLM RecQ like helicase): PMID 23708797
- CHEK2 (checkpoint kinase 2): PMID 22266820
- CTNNB1 (catenin beta 1): In addition, RNF8 interacted with beta-catenin and facilitated its nuclear translocation by conjugating K63 polyubiquitination on it; PMID 32549753
- H1-10 (H1.10 linker histone): We establish that UBC13-dependent K63-linked ubiquitylation at DSB sites is predominantly mediated by RNF8 but not RNF168, and that H1-type linker histones, but not core histones, represent major chromatin-associated targets of this modification.; PMID 26503038
- H1-2 (H1.2 linker histone, cluster member): We establish that UBC13-dependent K63-linked ubiquitylation at DSB sites is predominantly mediated by RNF8 but not RNF168, and that H1-type linker histones, but not core histones, represent major chromatin-associated targets of this modification.; PMID 26503038
- H2AC1 (H2A clustered histone 1): Following DNA double-strand breaks (DSBs), it is ubiquitinated through 'Lys-63' linkage of ubiquitin moieties by the E2 ligase UBE2N and the E3 ligases RNF8 and RNF168, leading to the recruitment of repair proteins to sites of DNA damage
- H2AC11 (H2A clustered histone 11): PMID 18001824
- H2AC14 (H2A clustered histone 14): RNF8 initiates H2A/H2AX ubiquitination with K63-linked ubiquitin chains and RNF168 extends them.; PMID 22980979
- H2AC20 (H2A clustered histone 20): PMID 22199232
- H2AC21 (H2A clustered histone 21): PMID 22199232
- H2AC4 (H2A clustered histone 4): RNF8 initiates H2A/H2AX ubiquitination with K63-linked ubiquitin chains and RNF168 extends them.; PMID 22980979
- H2AC7 (H2A clustered histone 7): RNF8 initiates H2A/H2AX ubiquitination with K63-linked ubiquitin chains and RNF168 extends them.; PMID 22980979
- H2AX (H2A.X variant histone): Moreover, similar to H2AX but different from 53BP1 deficiency, RNF8(-/-) males are sterile, and this is associated with defective ubiquitylation of the XY chromatin; PMID 20385748
- H2BC1 (H2B clustered histone 1): PMID 22199232
- KDM4A (lysine demethylase 4A): PMID 22199232
- KDM4B (lysine demethylase 4B): JMJD2A and JMJD2B as novel targets of RNF8-mediated K48-linked ubiquitination; PMID 22491476
- KMT5A (lysine methyltransferase 5A): KMT5A is a newly identified substrate of RNF8 in vitro and in vivo.; PMID 33710666
- L3MBTL2 (L3MBTL histone methyl-lysine binding protein 2): In this paper we identify lethal(3) malignant brain tumor like 2 (L3MBTL2) as the substrate of RNF8; PMID 31225475
- NBN (nibrin): We identified a novel interaction of the E3 ubiquitin ligase RNF8 with Nbs1, a key regulator of DNA double-strand break (DSB) repair; PMID 23115235
- NONO (non-POU domain containing octamer binding): We found that: (i) RNF8 ubiquitinates NONO and (ii) UV radiation triggers NONO ubiquitination and its subsequent degradation; PMID 30445466
- OTUB1 (OTU deubiquitinase, ubiquitin aldehyde binding 1): PMID 21130715
- PCNA (proliferating cell nuclear antigen): PCNA is ubiquitinated by RNF8; PMID 18948756
- PML (PML nuclear body scaffold): PMID 23708797
- POLD4 (DNA polymerase delta 4, accessory subunit): PMID 23233665
- RECQL4 (RecQ like helicase 4): RNF8 ubiquitinates RecQL4 and promotes its dissociation from DNA double strand breaks; PMID 33674555
- RNF8 (ring finger protein 8): PMID 22199232
- TPP1 (tripeptidyl peptidase 1): PMID 22101936
- TWIST1 (twist family bHLH transcription factor 1): Importantly, RNF8 in collaboration with UBC13 readily induced Twist ubiquitination in vitro (Figure 2C), indicating that RNF8 is a direct E3 ligase for promoting Twist K63-linked ubiquitination.; PMID 27618486
- XRCC5 (X-ray repair cross complementing 5): PMID 22199232
